Curated chemical-gene interactions, Comparative Toxicogenomics Database
Organism: Drosophila melanogaster

Interactions in context:
- MDR50 mRNA results in increased susceptibility to the compound (PMID 28803989)
- MDR65 mRNA results in decreased susceptibility to the compound (PMID 28803989)

Compound: fenvalerate (MeSH C017690)
